Pathway: peptidoglycan recycling
Organism: Pseudomonas aeruginosa (strain UCBPP-PA14)

Class: Cell wall biogenesis

Member: Beta-hexosaminidase, gene nagZ (PA14_25195), UniProt Q02PG9, EC 3.2.1.52
  Hydrolysis of terminal non-reducing N-acetyl-D-hexosamine residues in N-acetyl-beta-D-hexosaminides.
  Location: Cytoplasm
  Function: Plays a role in peptidoglycan recycling by cleaving the terminal beta-1,4-linked N-acetylglucosamine (GlcNAc) from peptide-linked peptidoglycan fragments, giving rise to free GlcNAc, anhydro-N-acetylmuramic acid and anhydro-N-acetylmuramic acid-linked peptides.
  Evidence for the pathway: by sequence model
